alpha-Adrenergic receptor antagonist
KEGG drug group DG01465

Class:
- Cardiovascular agent
- DG01466  Adrenergic receptor antagonist

Members:
- alpha1-Adrenergic receptor antagonist
- DG00253  Prazosin
- D08411  Prazosin (INN)
- D00609  Prazosin hydrochloride (JP18/USP)  <JP/US>
- DG00254  Indoramin
- D04531  Indoramin (USAN/INN)
- D04532  Indoramin hydrochloride (USAN)
- DG00255  Trimazosin
- D08212  Trimazosin (INN)
- D06234  Trimazosin hydrochloride (USAN)
- DG00256  Doxazosin
- D07874  Doxazosin (INN)
- D00608  Doxazosin mesylate (USP); Doxazosin mesilate (JP18)  <JP/US>
- DG00257  Urapidil
- D01333  Urapidil (JP18/INN)  <JP>
- D08662  Urapidil hydrochloride
- DG00265  Ketanserin
- D02363  Ketanserin (USAN/INN)
- D08099  Ketanserin tartrate
- DG00283  Nicergoline
- D01290  Nicergoline (JP18/USAN/INN)  <JP>
- D08271  Nicergoline tartrate
- DG00287  Moxisylyte
- D08239  Moxisylyte (INN)
- D01571  Moxisylyte hydrochloride (JAN)
- DG00292  Ifenprodil
- D08064  Ifenprodil (INN)
- D01445  Ifenprodil tartrate (JP18)  <JP>
- DG00489  Alfuzosin
- D07124  Alfuzosin (INN)
- D01692  Alfuzosin hydrochloride (JAN/USAN)  <US>
- DG00490  Tamsulosin
- D08560  Tamsulosin (INN)
- D01024  Tamsulosin hydrochloride (JP18/USP)  <JP/US>
- DG00491  Terazosin
- D08569  Terazosin (INN)
- D00610  Terazosin hydrochloride (USP); Terazosin hydrochloride hydrate (JAN)  <JP/US>
- D11585  Terazosin hydrochloride anhydrous  <US>
- D01965  Silodosin (JP18/INN)  <JP/US>
- DG00898  Olanzapine
- D00454  Olanzapine (JAN/USP/INN)  <JP/US>
- D06623  Olanzapine pamoate (USAN)  <US>
- DG01316  Bunazosin
- D07550  Bunazosin (INN)
- D01887  Bunazosin hydrochloride (JP18)  <JP>
- D01674  Naftopidil (JP18/INN)  <JP>
- D04184  Fiduxosin hydrochloride (USAN)
- D05395  Pelanserin hydrochloride (USAN)
- alpha2-Adrenergic receptor antagonist
- DG00485  Yohimbine
- D08685  Yohimbine (DCF)
- D06671  Yohimbine hydrochloride (USP)
- DG00867  Chlorpromazine
- D00270  Chlorpromazine (USP/INN)
- D00789  Chlorpromazine hydrochloride (JP18/USP)  <JP/US>
- D03274  Chlorpromazine hibenzate (JAN)
- D04034  Chlorpromazine phenolphthalinate (JAN)  <JP>
- D09819  Chlorpromazine tannate (JAN)
- DG00951  Mianserin
- D08216  Mianserin (INN)
- D01358  Mianserin hydrochloride (JAN/USAN)  <JP>
- DG02838  Mirtazapine
- D00563  Mirtazapine (JAN/USP/INN)  <JP/US>
- D11056  Mirtazapine hydrate (JAN)
- DG01231  Setiptiline
- D08511  Setiptiline (INN)
- D02034  Setiptiline maleate (JAN)  <JP>
- D02569  Sunepitron hydrochloride (USAN)
- D02972  Aptazapine maleate (USAN)
- D03002  Atipamezole (USAN/INN)
- D03672  Delequamine hydrochloride (USAN)
- D04223  Fluparoxan hydrochloride (USAN)
- D04514  Imiloxan hydrochloride (USAN)
- Phentolamine
- D08362  Phentolamine (INN)
- D00509  Phentolamine mesylate (USP); Phentolamine mesilate (JAN/INN)  <JP/US>
- Tolazoline
- D08614  Tolazoline (INN)
- D00997  Tolazoline hydrochloride (JAN/USP)
- Phenoxybenzamine
- D08358  Phenoxybenzamine (INN)
- D00507  Phenoxybenzamine hydrochloride (USP)  <US>
